UMP biosynthesis via de novo pathway in Bacillus cereus (strain Q1)

Class: Pyrimidine metabolism

Sub-pathway: (S)-dihydroorotate from bicarbonate
Step 1 of 3: Carbamoyl phosphate synthase large chain, gene carB (BCQ_3672), UniProt B9IVW3, EC 6.3.4.16, 6.3.5.5
  hydrogencarbonate + L-glutamine + 2 ATP + H2O = carbamoyl phosphate + L-glutamate + 2 ADP + phosphate + 2 H(+) [RHEA:18633]
  hydrogencarbonate + NH4(+) + 2 ATP = carbamoyl phosphate + 2 ADP + phosphate + 2 H(+) [RHEA:18029]
  Cofactors: Mg(2+), Mn(2+)
  Evidence for the pathway: by sequence model
Step 2 of 3: Aspartate carbamoyltransferase catalytic subunit, gene pyrB (BCQ_3675), UniProt B9IVW6, EC 2.1.3.2
  carbamoyl phosphate + L-aspartate = N-carbamoyl-L-aspartate + phosphate + H(+) [RHEA:20013]
  Evidence for the pathway: by sequence model
Step 3 of 3: Dihydroorotase, gene pyrC (BCQ_3674), UniProt B9IVW5, EC 3.5.2.3
  (S)-dihydroorotate + H2O = N-carbamoyl-L-aspartate + H(+) [RHEA:24296]
  Cofactors: Zn(2+)
  Function: Catalyzes the reversible cyclization of carbamoyl aspartate to dihydroorotate.
  Evidence for the pathway: by sequence model

Sub-pathway: orotate from (S)-dihydroorotate (NAD(+) route)
Step 1 of 1: Dihydroorotate dehydrogenase B (NAD(+)), catalytic subunit, gene pyrD (BCQ_3670), UniProt B9IVW1, EC 1.3.1.14
  (S)-dihydroorotate + NAD(+) = orotate + NADH + H(+) [RHEA:13513]
  Cofactors: FMN
  Location: Cytoplasm
  Function: Catalyzes the conversion of dihydroorotate to orotate with NAD(+) as electron acceptor.
Step 1 of 1: Dihydroorotate dehydrogenase B (NAD(+)), electron transfer subunit, gene pyrK (BCQ_3671), UniProt B9IVW2
  Cofactors: [2Fe-2S] cluster, FAD
  Function: Responsible for channeling the electrons from the oxidation of dihydroorotate from the FMN redox center in the PyrD type B subunit to the ultimate electron acceptor NAD(+).
  Evidence for the pathway: by sequence model

Sub-pathway: UMP from orotate
Step 2 of 2: Orotidine 5'-phosphate decarboxylase, gene pyrF (BCQ_3669), UniProt B9IVW0, EC 4.1.1.23
  orotidine 5'-phosphate + H(+) = UMP + CO2 [RHEA:11596]
  Evidence for the pathway: by sequence model
